Meperidine
Homo sapiens, Comparative Toxicogenomics Database, MeSH D008614

Meperidine binds to protein:
- CES1, CES2 (PMID 10381793)

Interactions in context:
- CES1 protein results in increased hydrolysis of Meperidine (PMID 10381793)
